MNXR201441: reaction in the MetaNetX namespace

Reaction: N-docosanoyl-3-ketodihydrosphingosine + H(+) + CoA = 3-oxosphinganine + docosanoyl-CoA
Mass and charge balanced.
Compounds:
- N-docosanoyl-3-ketodihydrosphingosine (MNXM1376741; chebi:189542), C40H79NO3, charge 0, SMILES CCCCCCCCCCCCCCCCCCCCCC(=O)N[C@@H](CO)C(=O)CCCCCCCCCCCCCCC
- H(+) (MNXM1; mnx:PROTON), H, charge 1, SMILES [H+]
- CoA (MNXM727276; chebi:57287), C21H32N7O16P3S, charge -4, SMILES CC(C)(COP(=O)([O-])OP(=O)([O-])OC[C@H]1O[C@@H](N2C=NC3=C2N=CN=C3N)[C@H](O)[C@@H]1OP(=O)([O-])[O-])[C@@H](O)C(=O)NCCC(=O)NCCS
- 3-oxosphinganine (MNXM559; chebi:58299), C18H38NO2, charge 1, SMILES CCCCCCCCCCCCCCCC(=O)[C@@H]([NH3+])CO
- docosanoyl-CoA (MNXM726559; chebi:65059), C43H74N7O17P3S, charge -4, SMILES CCCCCCCCCCCCCCCCCCCCCC(=O)SCCNC(=O)CCNC(=O)[C@H](O)C(C)(C)COP(=O)([O-])OP(=O)([O-])OC[C@H]1O[C@@H](N2C=NC3=C2N=CN=C3N)[C@H](O)[C@@H]1OP(=O)([O-])[O-]

The same reaction in each source database:
- Rhea 70395: 3-oxosphinganine + docosanoyl-CoA = N-docosanoyl-3-ketodihydrosphingosine + CoA + H(+)
